CREB1: innate immunity interactions
Curated in InnateDB. Organism: Homo sapiens.

CREB1 physically associates with CTNNAL1 promoter (physical association; CTNNAL1 DNA). electrophoretic mobility supershift assay, epithelial cell of lung, lung, PMID 22359570
CREB1 physically associates with KIR2DL4 promoter (physical association; KIR2DL4 DNA). electrophoretic mobility supershift assay, natural killer cell, acute lymphoblastic leukemia cell line, PMID 22467658
CREB1 physically associates with KIR3DL1 promoter (physical association). electrophoretic mobility supershift assay, natural killer cell, acute lymphoblastic leukemia cell line, PMID 16818466
CREB1 physically associates with MUC5B promoter (physical association; MUC5B DNA). chromatin immunoprecipitation assay, lymphocyte, bone marrow, PMID 21832046
CREB1 physically associates with PLA2G4A promoter (physical association). chromatin immunoprecipitation assay, fibroblast, amnion, PMID 20203101
CREB1 physically associates with PPP2CA promoter (physical association). chromatin immunoprecipitation assay, T cell, peripheral blood, PMID 21346232
CREB1 transcriptionally upregulates the ORMDL3 promoter (transcriptional regulation; ORMDL3 DNA). chromatin immunoprecipitation assay, epithelial cell of lung, lung adenocarcinoma cell line, PMID 22546552